Thiodicarb: biotransformation pathway (enviPath, EAWAG-SOIL)

The route and rate of aerobic degradation of parent thiodicarb in the laboratory in the dark has only been determined in 3 soils at 20°C (± 2°C, soil moisture adjusted to 45% of maximum moisture holding capacity), instead of the four specified in SETAC guidelines. One of the three soils used in the 20°C study was also used in an aerobic laboratory study at 10°C (± 2°C, soil moisture adjusted to 45% of maximum moisture holding capacity). Another aerobic study was carried out in an additional soil at 25°C (± 1°C, 75% field moisture capacity at 1/3 bar) to EPA guidelines. The studies were run for up to 60 days. Unextractable residues accounted for up to 65.6% of the total at study end (56 days). CO2 accounted for up to 30.2% (56 days). Methomyl was the only major (= 10%AR) metabolite identified in the aerobic studies. The other metabolite identified was methomyl oxime. Thiodicarb was rapidly metabolised to methomyl under aerobic soil conditions. Methomyl formation increased rapidly and then gradually decreased. Methomyl was gradually metabolised to methomyl oxime which was rapidly metabolised to primarily carbon dioxide and a small amount of acetonitrile. Methomyl oxime did not accumulate in aerobic sandy loam soil. Thus carbon dioxide was the ultimate major degradation product of thiodicarb aerobic soil metabolism (and unextracted soil residues). Aerobic laboratory soil metabolism studies show a consistent pattern of degradation for thiodicarb. Thiodicarb is rapidly metabolised to methomyl, which then degrades to carbon dioxide through methomyl oxime. No thiodicarb-derived metabolites other than methomyl ever exceed 4% of the total applied parent. In the methomyl degradation studies, no major (>10% AR) metabolites were produced under aerobic nor under anaerobic conditions. Under aerobic conditions, unextractables accounted for up to 32.2% AR at study end (30 days) and CO2 accounted for up to 75.5% AR at study end (3 months).